Caption: Model showing how hypoxia potentially influences cytosolic and mitochondrial NAD(P)H redox, superoxide generation, and metabolic interactions that appear to control relaxation of SMC in BCA to hypoxia. Based on NAD(P)H autofluorescence changes and the actions of rotenone, hypoxia may increase mitochondrial NADH and superoxide production from complex I of the electron transport chain, whereas contracting BCA with 30K prevents hypoxia from increasing mitochondrial NAD(P)H and a decrease in mitochondrial superoxide is observed. Superoxide production in the cytosolic-nuclear region is lowered by hypoxia potentially as a result of decreased activity of cytosolic NAD(P)H-dependent Nox oxidases. Hypoxia increases BCA lactate and decreases pyruvate, indicating it increases the ratio of lactate/pyruvate, which is an indicator of increased cytosolic NADH/NAD redox. Our previous work (Ref. ) documents evidence that hypoxia promotes BCA relaxation by increasing the ratio of NADP/NADPH associated with a lowering glucose-6-phosphate (G-6-P). This hypoxia-elicited impaired maintenance of G-6-P and cytosolic NADPH by the pentose phosphate pathway (PPP) is prevented by added pyruvate. Since hypoxia was observed to lower pyruvate, it may regulate mitochondrial-dependent metabolic pathways (described in the discussion), which control cytosolic NADPH redox through processes that include a feedback inhibition of glycolysis in a manner that maintains G-6-P levels and NADPH generation by the PPP. Note that the up and down arrows highlight documented and hypothesized effects of hypoxia observed in BCA.
Paper: Effects of hypoxia on relationships between cytosolic and mitochondrial NAD(P)H redox and superoxide generation in coronary arterial smooth muscle. Qun Gao, et al. Am J Physiol Heart Circ Physiol. 2008 Sep;295(3):H978-H989. PMC2544477, F10
Pathway figure: Model showing how hypoxia potentially influences cytosolic and mitochondrial NAD(P)H redox, superoxide generation, and metabolic interactions that appear to control relaxation of SMC in BCA to hypoxia
